Pathway figure: Genetic model for evolution from all-black to all-white yak
Paper: A 14-bp motif in the KIT active promoter region is critical for melanin accumulation in yaks, mice, and humans. Xinfeng Liu, et al. BMC Biol. 2025;23(NA). PMC12239316, F6
Possible Homo sapiens genes, matched automatically to the figure's text: KIT, KRAS, MAP2K1, MAP2K2, MITF, TYRP1, DCT

Caption: A genetic model for evolution from all-black to all-white yak. In white coat yaks, the KITPro14Del_Hap1−SCs6 together inhibit the expression of KIT gene, resulting in expression decrease of genes in the SCF-cKIT signaling pathway, ultimately reducing the production of melanocytes. The KIT promoter region is defined as 2 kb upstream of the transcription start site
